MNXR196991: reaction in the MetaNetX namespace

Reaction: (2Z,4E)-2-hydroxy-6-oxo-(4-bromophenoxy)-hexa-2,4-dienoate = 2-pyrone-6-carboxylate + 4-bromophenol
Mass and charge balanced.
Compounds:
- (2Z,4E)-2-hydroxy-6-oxo-(4-bromophenoxy)-hexa-2,4-dienoate (MNXM1368554; metacycM:CPD-18750), C12H8BrO5, charge -1, SMILES O=C(/C=C/C=C(\O)C(=O)[O-])OC1=CC=C(Br)C=C1
- 2-pyrone-6-carboxylate (MNXM164155; metacycM:CPD-18742), C6H3O4, charge -1, SMILES O=C1C=CC=C(C(=O)[O-])O1
- 4-bromophenol (MNXM6869; chebi:47248), C6H5BrO, charge 0, SMILES OC1=CC=C(Br)C=C1

The same reaction in each source database:
- MetaCyc RXN-17345: (2Z,4E)-2-hydroxy-6-oxo-(4-bromophenoxy)-hexa-2,4-dienoate => 2-pyrone-6-carboxylate + 4-bromophenol
